EC 2.4.2.47: arabinofuranan 3-O-arabinosyltransferase (BRENDA)
Reaction: Adds an alpha-D-arabinofuranosyl group from trans,octacis-decaprenylphospho-beta-D-arabinofuranose at the 3-O-position of an alpha-(1->5)-arabinofuranan chain attached to a beta-(1->5)-galactofuranan chain
Class: Transferases > Glycosyltransferases > Pentosyltransferases
Synonyms: 1,3-alpha-arabinosyltransferase, AftC, arabinofuranosyltransferase C, branching alpha(1->3) arabinofuranosyltransferase, Rv2673
MetaCyc pathways: mycolyl-arabinogalactan-peptidoglycan complex biosynthesis

Protein:
- Mycobacterium tuberculosis, Mycobacterium tuberculosis H37Rv, Mycobacteroides abscessus [Zhang 2011, Birch 2008, Tan 2020]
- cg2042 (Q8NPJ0); Corynebacterium glutamicum [Jankute 2014]

Natural substrates and products:
- the enzyme uses decaprenylphosphoryl-D-arabinofuranose as substrate and is responsible for alpha (1->3)-linked arabinofuranosyl residues of the arabinan domain; Corynebacterium glutamicum [Jankute 2014]
- arabinogalactan + decaprenyl phosphoryl-D-arabinose; comment, then products: the enzyme performs alpha-(1->3) branching of arabinogalactan (not stated); Mycobacteroides abscessus [Tan 2020]
- lipoarabinomannan + decaprenyl phosphoryl-D-arabinose; comment, then products: the enzyme performs alpha-(1->3) branching of lipoarabinomannan (not stated); Mycobacteroides abscessus [Tan 2020]

Substrates and products:
- no activity with octyl alpha-D-Araf-(1->5)-alpha-D-Araf and dipalmitoyl phosphatidylcholine; Mycobacterium tuberculosis, Mycobacterium tuberculosis H37Rv [Zhang 2011]
- the enzyme catalyses the addition of an alpha(1->3)-arabinofuranosyl unit via an alpha(1->3) arabinofuranosyltransferase; Mycobacterium tuberculosis, Mycobacterium tuberculosis H37Rv [Birch 2008]
- the enzyme introduces alpha-(1->3) branch points in the internal arabinan domain in both arabinogalactan and lipoarabinomannan synthesis. The enzyme can only transfer D-arabinofuranose when a minimum of three arabinofuranosyl residues are present in a linear structure in order to introduce an alpha-D-Araf-(1->3) branch point; Mycobacterium tuberculosis, Mycobacterium tuberculosis H37Rv [Zhang 2011]
- (2Z,6Z)-farnesylphospho-alpha-D-arabinofuranoside + octyl (alpha-D-Araf)2-(1->3,5)-alpha-D-Araf-(1->5)-alpha-D-Araf-(1->5)-alpha-D-Araf -> ?; Mycobacterium tuberculosis, Mycobacterium tuberculosis H37Rv [Zhang 2011]
- (2Z,6Z)-farnesylphospho-alpha-D-arabinofuranoside + octyl alpha-D-Araf-(1->5)-alpha-D-Araf-(1->5)-alpha-D-Araf-(1->5)-alpha-D-Araf-(1->5)-alpha-D-Araf -> ?; Mycobacterium tuberculosis, Mycobacterium tuberculosis H37Rv [Zhang 2011]
- arabinogalactan + decaprenyl phosphoryl-D-arabinose the enzyme performs alpha-(1->3) branching of arabinogalactan; products: (not stated); Mycobacteroides abscessus [Tan 2020]
- beta-D-arabinofuranosyl-1-monophosphoryl-decaprenol + alpha-D-arabinofuranosyl-(1->5)-alpha-D-arabinofuranosyl-(1->5)-alpha-D-arabinofuranosyl-(1->5)-alpha-arabinofuranosyl-(1->5)-alpha-D-arabinofuranosyl-O-(CH2)8NH2 -> ?; Mycobacterium tuberculosis, Mycobacterium tuberculosis H37Rv [Birch 2008]
- decaprenylphospho-alpha-D-arabinofuranoside + octyl alpha-D-Araf-(1->5)-alpha-D-Araf-(1->5)-alpha-D-Araf-(1->5)-alpha-D-Araf-(1->5)-alpha-D-Araf -> ?; Mycobacterium tuberculosis, Mycobacterium tuberculosis H37Rv [Zhang 2011]
- ditrans,tetracis-heptaprenylphospho-alpha-D-arabinofuranoside + octyl alpha-D-Araf-(1->5)-alpha-D-Araf-(1->5)-alpha-D-Araf-(1->5)-alpha-D-Araf-(1->5)-alpha-D-Araf -> ?; Mycobacterium tuberculosis [Zhang 2011]
- lipoarabinomannan + decaprenyl phosphoryl-D-arabinose the enzyme performs alpha-(1->3) branching of lipoarabinomannan; products: (not stated); Mycobacteroides abscessus [Tan 2020]
- the enzyme is non-covalently complexed with an acyl carrier protein which regulates enzyme function; products: (not stated); Mycobacteroides abscessus [Tan 2020]

Activators (+):
- AftC is active only when reconstituted in a proteoliposome; Mycobacterium tuberculosis [Zhang 2011]

Function:
- metabolism (the enzyme is involved in the synthesis of the internal alpha-(1->3)-branching of the arabinan domain of arabinogalactan); Mycobacterium tuberculosis [Zhang 2011]
- physiological function the enzyme is essential for growth; Mycobacteroides abscessus [Tan 2020]

Localisation:
- membrane; Mycobacterium tuberculosis, Corynebacterium glutamicum, Mycobacteroides abscessus [Zhang 2011, Jankute 2014, Tan 2020]
- membrane (trans-membrane protein); Mycobacterium tuberculosis [Birch 2008]

Variants:
- D41A inactive; Mycobacteroides abscessus [Tan 2020]
- D474A inactive; Mycobacteroides abscessus [Tan 2020]
- E251A inactive; Mycobacteroides abscessus [Tan 2020]
- K361A inactive; Mycobacteroides abscessus [Tan 2020]
- K39A inactive; Mycobacteroides abscessus [Tan 2020]

Subunits:
- x * 38000, SDS-PAGE; Mycobacterium tuberculosis [Zhang 2011]
- x * 150000, calculated from amino acid sequence; Mycobacteroides abscessus [Tan 2020]

Molecular weight:
- 38000 Da (x * 38000, SDS-PAGE); Mycobacterium tuberculosis [Zhang 2011]

Cloning:
- expressed in Escherichia coli BL21 (DE3) pLysS cells and Mycobacterium smegmatis DELTAaftD mutants; Mycobacteroides abscessus [Tan 2020]
- expressed in Mycobacterium smegmatis mc2155/pJAM/Rv2673 cells; Mycobacterium tuberculosis [Zhang 2011]
- expressed in Mycobacterium smegmatis strain mc2155 MSMEG2785; Mycobacterium tuberculosis [Birch 2008]

Purification:
- metal affinity column column chromatography; Mycobacterium tuberculosis [Zhang 2011]
- Ni2+-NTA resin column chromatography; Mycobacteroides abscessus [Tan 2020]

Names used:
- 1,3-alpha-arabinosyltransferase; Mycobacterium tuberculosis [Zhang 2011]
- AftC; Mycobacterium tuberculosis, Corynebacterium glutamicum [Zhang 2011, Birch 2008, Jankute 2014]
- AftD; Mycobacteroides abscessus [Tan 2020]
- arabinofuranosyltransferase C; Mycobacterium tuberculosis [Birch 2008]
- arabinofuranosyltransferase D; Mycobacteroides abscessus [Tan 2020]
- branching alpha(1->3) arabinofuranosyltransferase; Mycobacterium tuberculosis [Birch 2008]
- Rv2673; Mycobacterium tuberculosis [Zhang 2011, Birch 2008]

References:
[Zhang 2011] Zhang, J.; Angala, S.K.; Pramanik, P.K.; Li, K.; Crick, D.C.; Liav, A.; Jozwiak, A.; Swiezewska, E.; Jackson, M.; Chatterjee, D. Reconstitution of functional mycobacterial arabinosyltransferase AftC proteoliposome and assessment of decaprenylphosphorylarabinose analogues as arabinofuranosyl donors (2011), ACS Chem. Biol., 6, 819-828.
[Birch 2008] Birch, H.L.; Alderwick, L.J.; Bhatt, A.; Rittmann, D.; Krumbach, K.; Singh, A.; Bai, Y.; Lowary, T.L.; Eggeling, L.; Besra, G.S. Biosynthesis of mycobacterial arabinogalactan: identification of a novel alpha(1-->3) arabinofuranosyltransferase (2008), Mol. Microbiol., 69, 1191-1206.
[Jankute 2014] Jankute, M.; Byng, C.V.; Alderwick, L.J.; Besra, G.S. Elucidation of a protein-protein interaction network involved in Corynebacterium glutamicum cell wall biosynthesis as determined by bacterial two-hybrid analysis (2014), Glycoconj. J., 31, 475-483.
[Tan 2020] Tan, Y.; Zhang, L.; Rodrigues, J.; Zheng, R.; Giacometti, S.; Rosario, A.; Kloss, B.; Dandey, V.; Wei, H.; Brunton, R.; Raczkowski, A.; Athayde, D.; Catalao, M.; Pimentel, M.; Clarke, O.; Lowary, T.; Archer, M.; Niederweis, M.; Potter, C.; Carragher, B. Cryo-EM structures and regulation of arabinofuranosyltransferase AftD from Mycobacteria (2020), Mol. Cell., 78, 683-699.e11 .